Pentose phosphate pathway in Xylella fastidiosa (strain Temecula1 / ATCC 700964)

Class: Carbohydrate degradation

Sub-pathway: D-ribose 5-phosphate from D-ribulose 5-phosphate (non-oxidative stage)
Step 1 of 1: Ribose-5-phosphate isomerase A, gene rpiA (PD_0797), UniProt Q87D89, EC 5.3.1.6
  aldehydo-D-ribose 5-phosphate = D-ribulose 5-phosphate [RHEA:14657]
  Evidence for the pathway: by sequence model

Sub-pathway: D-ribulose 5-phosphate from D-glucose 6-phosphate (oxidative stage)
Step 2 of 3: 6-phosphogluconolactonase, gene pgl (PD_0344), UniProt Q87EG7, EC 3.1.1.31
  6-phospho-D-glucono-1,5-lactone + H2O = 6-phospho-D-gluconate + H(+) [RHEA:12556]
  Function: Hydrolysis of 6-phosphogluconolactone to 6-phosphogluconate.
